Reaction: ATP + L-Cysteine + D-4'-Phosphopantothenate <-> ADP + Phosphate + (R)-4'-Phosphopantothenoyl-L-cysteine (SABIO-RK)